Organism: Anaplasma marginale (strain St. Maries)

Member: Beta-ketoacyl-[acyl-carrier-protein] synthase III, gene fabH (AM869), UniProt Q5PA98, EC 2.3.1.180
  malonyl-[ACP] + acetyl-CoA + H(+) = 3-oxobutanoyl-[ACP] + CO2 + CoA [RHEA:12080]
  Location: Cytoplasm
  Function: Catalyzes the condensation reaction of fatty acid synthesis by the addition to an acyl acceptor of two carbons from malonyl-ACP. Catalyzes the first condensation reaction which initiates fatty acid synthesis and may therefore play a role in governing the total rate of fatty acid production. Possesses both acetoacetyl-ACP synthase and acetyl transacylase activities. Its substrate specificity determines the biosynthesis of branched-chain and/or straight-chain of fatty acids.
  Evidence for the pathway: by sequence model

Pathway: fatty acid biosynthesis (lipid metabolism) in Anaplasma marginale (strain St. Maries).
